SBI-0206965
Homo sapiens, Comparative Toxicogenomics Database, MeSH C000601952

Effects on cell and tissue processes:
- EPO protein affects the reaction [SBI-0206965 results in increased cell death], in Hep G2 Cells (PMID 36513130)
- EPOR protein affects the reaction [SBI-0206965 results in increased cell death], in Hep G2 Cells (PMID 36513130)
- SBI-0206965 results in increased cell death, in Hep G2 Cells (PMID 36513130)
